Phytoene biosynthesis in Daucus carota (Wild carrot)

Class: Carotenoid biosynthesis

Sub-pathway: all-trans-phytoene from geranylgeranyl diphosphate
Step 1 of 1: Phytoene synthase, chloroplastic, gene PSY, UniProt Q9SSU8, EC 2.5.1.32
  2 (2E,6E,10E)-geranylgeranyl diphosphate => 15-cis-phytoene + 2 diphosphate [RHEA:34475]
  2 (2E,6E,10E)-geranylgeranyl diphosphate => (1R,2R,3R)-prephytoene diphosphate + diphosphate [RHEA:22296]
  (1R,2R,3R)-prephytoene diphosphate => 15-cis-phytoene + diphosphate [RHEA:34479]
  Location: Plastid, chloroplast. Plastid, chromoplast
